Pathway: protoporphyrin-IX biosynthesis
Organism: Gallus gallus (Chicken)

Class: Porphyrin-containing compound metabolism

Sub-pathway: 5-aminolevulinate from glycine
Step 1 of 1: 5-aminolevulinate synthase, non-specific, mitochondrial, gene ALAS1, UniProt P07997, EC 2.3.1.37
  succinyl-CoA + glycine + H(+) => 5-aminolevulinate + CO2 + CoA [RHEA:12921]
  Cofactors: pyridoxal 5'-phosphate
  Location: Mitochondrion inner membrane; Peripheral membrane protein
Step 1 of 1: 5-aminolevulinate synthase, erythroid-specific, mitochondrial, gene ALAS2, UniProt P18080, EC 2.3.1.37
  succinyl-CoA + glycine + H(+) => 5-aminolevulinate + CO2 + CoA [RHEA:12921]
  Cofactors: pyridoxal 5'-phosphate
  Location: Mitochondrion inner membrane; Peripheral membrane protein
  Evidence for the pathway: by similarity
